STRING analysis of metabolic and PI3K-Akt signalling pathways
Quantitative label-free mass spectrometry analysis of formalin-fixed, paraffin-embedded tissue representing the invasive cutaneous malignant melanoma proteome. Paul Dowling, et al. Oncol Lett. 2016 Nov;12(5):3296-3304. PMC5103945, F1

STRING analysis of metabolic and PI3K-Akt signalling pathways. STRING analysis, generating functional protein association networks, displays 64 proteins discovered to be upregulated in invasive melanoma compared with in situ melanoma, as listed in . Highlighted in red are nine proteins that participate in metabolism (TPI1, PRDX6, ALDOA, ACSL1, MDH2, GAPDH, PGK1, PKM and FASN) and eight proteins that participate in the PI3K-Akt signalling pathway (YWHAE, YWHAQ, HSP90B1, YWHAB, YWHAZ, HSP90AB1, COL6A2 and COL6A1). PI3K, phosphoinositide 3-kinase; TPI1, triosephosphate isomerase; PRDX6, peroxiredoxin-6; ALDOA, fructose-bisphosphate aldolase A; ACSL1, acyl-CoA synthetase long-chain family member 1; MDH2, malate dehydrogenase, mitochondrial; GAPDH, glyceraldehyde-3-phosphate dehydrogenase; PGK1, phosphoglycerate kinase 1; PKM, pyruvate kinase isozymes M1/M2; FASN, fatty acid synthase; YWHAE, 14-3-3ε; YWHAQ, 14-3-3ζ; HSP90B1, endoplasmin; YWHAB, 14-3-3α/β; YWHAZ, 14-3-3ζ/δ; HSP90AB1, heat shock protein HSP 90-β; COL6A2, collagen α-2(VI) chain; COL6A1, collagen α-1(VI) chain.

Automatic matches of the figure's words to Homo sapiens gene names (unchecked): PEBP1, DPYSL2, FLNA, CALM1, OLFML1, YWHAQ, KRT31, TUBA4A, YWHAB, TUBB2B, BGN, PSAP, TUBB, PLEC, EZR, UBA1, VIM, RPS12, ACTN4, CLEC3B, SERPINF1, GSTP1, HNRNPK, PKM, MDH2, TPI1, FASN, PCBP1, HLA-A, AMBP, ACSL1, PLIN3
